Phosphatidylcholine translocation via ATP10B in lysosomal membrane (Human)
Organism: Homo sapiens
Type: Gene Ontology causal activity model
Gene products: ATP10B, CDC50A

Activities:
1. phosphatidylcholine flippase activity, enabled by phospholipid-translocating ATPase complex (made of ATP10B, CDC50A) [PMID 32172343]
   1,2-diacyl-sn-glycero-3-phosphocholine (located in lumenal side of lysosomal membrane) => 1,2-diacyl-sn-glycero-3-phosphocholine (located in cytoplasmic side of lysosomal membrane) [PMID 32172343]
   occurs in: lysosomal membrane [PMID 32172343]
   part of: lysosomal membrane organization [PMID 32172343]